eliprodil
Homo sapiens, Comparative Toxicogenomics Database, MeSH C058083

Interactions in context:
- eliprodil inhibits the reaction [KCNH2 protein results in increased transport of Thallium] (PMID 19583963)
